Prkcg: innate immunity interactions
Curated in InnateDB. Organism: Mus musculus.

- Prkcg interacts with Ldb3 (physical association). anti tag coimmunoprecipitation, PMID 10391924; affinity chromatography technology, PMID 10391924